Organism: Bacteria and Archaea
Source: COG database 2024

Orthologous groups:
- IspA: Geranylgeranyl pyrophosphate synthase (COG0142; category coenzyme transport and metabolism; PDB 2AZJ)
- GpsA: Glycerol-3-phosphate dehydrogenase (COG0240; category energy production and conversion; PDB 1EVY)
- IspF: 2C-methyl-D-erythritol 2,4-cyclodiphosphate synthase (COG0245; category lipid transport and metabolism; PDB 1GX1)
- GldA: Glycerol dehydrogenase or related enzyme, iron-containing ADH family (COG0371; category energy production and conversion; PMID 20688982; PDB 3S99)
- GlpA: Glycerol-3-phosphate dehydrogenase (COG0578; category energy production and conversion; PDB 2RGH)
- Dxr: 1-deoxy-D-xylulose 5-phosphate reductoisomerase (COG0743; category lipid transport and metabolism; PDB 1JVS)
- IspH: 4-Hydroxy-3-methylbut-2-enyl diphosphate reductase IspH (COG0761; category lipid transport and metabolism; PDB 3DNF)
- IspG: 4-hydroxy-3-methylbut-2-enyl diphosphate synthase IspG/GcpE (COG0821; category lipid transport and metabolism; PDB 2Y0F)
- IspD: 2-C-methyl-D-erythritol 4-phosphate cytidylyltransferase (COG1211; category lipid transport and metabolism; PDB 1H3M)
- HMG1: Hydroxymethylglutaryl-CoA reductase (COG1257; category lipid transport and metabolism; PDB 1DQ8)
- LldD: FMN-dependent dehydrogenase, includes L-lactate dehydrogenase and type II isopentenyl diphosphate isomerase (COG1304; category energy production and conversion, lipid transport and metabolism, general function prediction only; PDB 6AI7)
- Idi: Isopentenyldiphosphate isomerase (COG1443; category lipid transport and metabolism; PDB 1NFS)
- ERG12: Mevalonate kinase (COG1577; category lipid transport and metabolism)
- IspE: 4-diphosphocytidyl-2C-methyl-D-erythritol kinase (COG1947; category lipid transport and metabolism; PDB 1OJ4)
- DAK1: Dihydroxyacetone kinase (COG2376; category carbohydrate transport and metabolism; PDB 1UN8)
- MVD1: Mevalonate pyrophosphate decarboxylase (COG3407; category lipid transport and metabolism; PDB 1FI4)
- PksG: 3-hydroxy-3-methylglutaryl CoA synthase (COG3425; category lipid transport and metabolism; PDB 1TVZ)
- ERG8: Phosphomevalonate kinase (COG3890; category lipid transport and metabolism; PDB 4HAC)

Pathway or functional system: Isoprenoid biosynthesis
